Human-GEM: Keratan sulfate biosynthesis
Organism: Homo sapiens
59 reactions and 21 genes.

1. N-acetyllactosaminide alpha-2,3-sialyltransferase (l2fn2m2masn), EC 2.4.3.6
   CMP-N-acetylneuraminate + l2fn2m2masn => CMP + H+ + keratan sulfate I biosynthesis, precursor 1  (Golgi apparatus)
   Genes: ST3GAL4 or ST3GAL3

2. UDP-GlcNAc:betaGal beta-1,3-N-acetylglucosaminyltransferase (keratan sulfate I biosynthesis, precursor 1), EC 2.4.1.-
   keratan sulfate I biosynthesis, precursor 1 + UDP-N-acetylglucosamine => H+ + keratan sulfate I biosynthesis, precursor 2 + UDP  (Golgi apparatus)
   Genes: B3GNT7 or B3GNT2 or B4GAT1 or B3GNT4 or B3GNT8 or B3GNT3

3. beta-1,4-galactosyltransferase (keratan sulfate I biosynthesis, precursor 2), EC 2.4.1.-
   keratan sulfate I biosynthesis, precursor 2 + UDP-galactose => H+ + keratan sulfate I biosynthesis, precursor 3 + UDP  (Golgi apparatus)
   Genes: B4GALT1 or B4GALT2 or B4GALT5 or B4GALT3

4. UDP-GlcNAc:betaGal beta-1,3-N-acetylglucosaminyltransferase (keratan sulfate I biosynthesis, precursor 3), EC 2.4.1.-
   keratan sulfate I biosynthesis, precursor 3 + UDP-N-acetylglucosamine => H+ + keratan sulfate I biosynthesis, precursor 4 + UDP  (Golgi apparatus)
   Genes: B3GNT7 or B3GNT2 or B4GAT1 or B3GNT4 or B3GNT8 or B3GNT3

5. carbohydrate sulfotransferase (keratan sulfate I biosynthesis, precursor 4), EC 2.8.2.-
   keratan sulfate I biosynthesis, precursor 4 + PAPS => H+ + keratan sulfate I biosynthesis, precursor 5 + PAP  (Golgi apparatus)
   Genes: CHST4 or CHST2 or CHST6

6. beta-1,4-galactosyltransferase (keratan sulfate I biosynthesis, precursor 5), EC 2.4.1.-
   keratan sulfate I biosynthesis, precursor 5 + UDP-galactose => H+ + keratan sulfate I biosynthesis, precursor 6 + UDP  (Golgi apparatus)
   Genes: B4GALT1 or B4GALT2 or B4GALT5 or B4GALT3

7. UDP-GlcNAc:betaGal beta-1,3-N-acetylglucosaminyltransferase (keratan sulfate I biosynthesis, precursor 6), EC 2.4.1.-
   keratan sulfate I biosynthesis, precursor 6 + UDP-N-acetylglucosamine => H+ + keratan sulfate I biosynthesis, precursor 7 + UDP  (Golgi apparatus)
   Genes: B3GNT7 or B3GNT2 or B4GAT1 or B3GNT4 or B3GNT8 or B3GNT3

8. carbohydrate sulfotransferase (keratan sulfate I biosynthesis, precursor 7), EC 2.8.2.-
   keratan sulfate I biosynthesis, precursor 7 + PAPS => H+ + keratan sulfate I biosynthesis, precursor 8 + PAP  (Golgi apparatus)
   Genes: CHST4 or CHST2 or CHST6

9. beta-1,4-galactosyltransferase (keratan sulfate I biosynthesis, precursor 8), EC 2.4.1.-
   keratan sulfate I biosynthesis, precursor 8 + UDP-galactose => H+ + keratan sulfate I biosynthesis, precursor 9 + UDP  (Golgi apparatus)
   Genes: B4GALT1 or B4GALT2 or B4GALT5 or B4GALT3

10. UDP-GlcNAc:betaGal beta-1,3-N-acetylglucosaminyltransferase (keratan sulfate I biosynthesis, precursor 9), EC 2.4.1.-
   keratan sulfate I biosynthesis, precursor 9 + UDP-N-acetylglucosamine => H+ + keratan sulfate I biosynthesis, precursor 10 + UDP  (Golgi apparatus)
   Genes: B3GNT7 or B3GNT2 or B4GAT1 or B3GNT4 or B3GNT8 or B3GNT3

11. carbohydrate sulfotransferase (keratan sulfate I biosynthesis, precursor 10), EC 2.8.2.-
   keratan sulfate I biosynthesis, precursor 10 + PAPS => H+ + keratan sulfate I biosynthesis, precursor 11 + PAP  (Golgi apparatus)
   Genes: CHST4 or CHST2 or CHST6

12. beta-1,4-galactosyltransferase (keratan sulfate I biosynthesis, precursor 11), EC 2.4.1.-
   keratan sulfate I biosynthesis, precursor 11 + UDP-galactose => H+ + keratan sulfate I biosynthesis, precursor 12 + UDP  (Golgi apparatus)
   Genes: B4GALT1 or B4GALT2 or B4GALT5 or B4GALT3

13. UDP-GlcNAc:betaGal beta-1,3-N-acetylglucosaminyltransferase (keratan sulfate I biosynthesis, precursor 12), EC 2.4.1.-
   keratan sulfate I biosynthesis, precursor 12 + UDP-N-acetylglucosamine => H+ + keratan sulfate I biosynthesis, precursor 13 + UDP  (Golgi apparatus)
   Genes: B3GNT7 or B3GNT2 or B4GAT1 or B3GNT4 or B3GNT8 or B3GNT3

14. carbohydrate sulfotransferase (keratan sulfate I biosynthesis, precursor 13), EC 2.8.2.-
   keratan sulfate I biosynthesis, precursor 13 + PAPS => H+ + keratan sulfate I biosynthesis, precursor 14 + PAP  (Golgi apparatus)
   Genes: CHST4 or CHST2 or CHST6

15. beta-1,4-galactosyltransferase (keratan sulfate I biosynthesis, precursor 14), EC 2.4.1.-
   keratan sulfate I biosynthesis, precursor 14 + UDP-galactose => H+ + keratan sulfate I biosynthesis, precursor 15 + UDP  (Golgi apparatus)
   Genes: B4GALT1 or B4GALT2 or B4GALT5 or B4GALT3

16. UDP-GlcNAc:betaGal beta-1,3-N-acetylglucosaminyltransferase (keratan sulfate I biosynthesis, precursor 15), EC 2.4.1.-
   keratan sulfate I biosynthesis, precursor 15 + UDP-N-acetylglucosamine => H+ + keratan sulfate I biosynthesis, precursor 16 + UDP  (Golgi apparatus)
   Genes: B3GNT7 or B3GNT2 or B4GAT1 or B3GNT4 or B3GNT8 or B3GNT3

17. carbohydrate sulfotransferase (keratan sulfate I biosynthesis, precursor 16), EC 2.8.2.-
   keratan sulfate I biosynthesis, precursor 16 + PAPS => H+ + keratan sulfate I biosynthesis, precursor 17 + PAP  (Golgi apparatus)
   Genes: CHST4 or CHST2 or CHST6

18. beta-1,4-galactosyltransferase (keratan sulfate I biosynthesis, precursor 17), EC 2.4.1.-
   keratan sulfate I biosynthesis, precursor 17 + UDP-galactose => H+ + keratan sulfate I biosynthesis, precursor 18 + UDP  (Golgi apparatus)
   Genes: B4GALT1 or B4GALT2 or B4GALT5 or B4GALT3

19. UDP-GlcNAc:betaGal beta-1,3-N-acetylglucosaminyltransferase (keratan sulfate I biosynthesis, precursor 18), EC 2.4.1.-
   keratan sulfate I biosynthesis, precursor 18 + UDP-N-acetylglucosamine => H+ + keratan sulfate I biosynthesis, precursor 19 + UDP  (Golgi apparatus)
   Genes: B3GNT7 or B3GNT2 or B4GAT1 or B3GNT4 or B3GNT8 or B3GNT3

20. carbohydrate sulfotransferase (keratan sulfate I biosynthesis, precursor 19), EC 2.8.2.-
   keratan sulfate I biosynthesis, precursor 19 + PAPS => H+ + keratan sulfate I biosynthesis, precursor 20 + PAP  (Golgi apparatus)
   Genes: CHST4 or CHST2 or CHST6

21. beta-1,4-galactosyltransferase (keratan sulfate I biosynthesis, precursor 20), EC 2.4.1.-
   keratan sulfate I biosynthesis, precursor 20 + UDP-galactose => H+ + keratan sulfate I biosynthesis, precursor 21 + UDP  (Golgi apparatus)
   Genes: B4GALT1 or B4GALT2 or B4GALT5 or B4GALT3

22. UDP-GlcNAc:betaGal beta-1,3-N-acetylglucosaminyltransferase (keratan sulfate I biosynthesis, precursor 21), EC 2.4.1.-
   keratan sulfate I biosynthesis, precursor 21 + UDP-N-acetylglucosamine => H+ + keratan sulfate I biosynthesis, precursor 22 + UDP  (Golgi apparatus)
   Genes: B3GNT7 or B3GNT2 or B4GAT1 or B3GNT4 or B3GNT8 or B3GNT3

23. carbohydrate sulfotransferase (keratan sulfate I biosynthesis, precursor 22), EC 2.8.2.-
   keratan sulfate I biosynthesis, precursor 22 + PAPS => H+ + keratan sulfate I biosynthesis, precursor 23 + PAP  (Golgi apparatus)
   Genes: CHST4 or CHST2 or CHST6

24. beta-1,4-galactosyltransferase (keratan sulfate I biosynthesis, precursor 23), EC 2.4.1.-
   keratan sulfate I biosynthesis, precursor 23 + UDP-galactose => H+ + keratan sulfate I biosynthesis, precursor 24 + UDP  (Golgi apparatus)
   Genes: B4GALT1 or B4GALT2 or B4GALT5 or B4GALT3

25. UDP-GlcNAc:betaGal beta-1,3-N-acetylglucosaminyltransferase (keratan sulfate I biosynthesis, precursor 24), EC 2.4.1.-
   keratan sulfate I biosynthesis, precursor 24 + UDP-N-acetylglucosamine => H+ + keratan sulfate I biosynthesis, precursor 25 + UDP  (Golgi apparatus)
   Genes: B3GNT7 or B3GNT2 or B4GAT1 or B3GNT4 or B3GNT8 or B3GNT3

26. carbohydrate sulfotransferase (keratan sulfate I biosynthesis, precursor 25), EC 2.8.2.-
   keratan sulfate I biosynthesis, precursor 25 + PAPS => H+ + keratan sulfate I biosynthesis, precursor 26 + PAP  (Golgi apparatus)
   Genes: CHST4 or CHST2 or CHST6

27. beta-1,4-galactosyltransferase (keratan sulfate I biosynthesis, precursor 26), EC 2.4.1.-
   keratan sulfate I biosynthesis, precursor 26 + UDP-galactose => H+ + keratan sulfate I biosynthesis, precursor 27 + UDP  (Golgi apparatus)
   Genes: B4GALT1 or B4GALT2 or B4GALT5 or B4GALT3

28. UDP-GlcNAc:betaGal beta-1,3-N-acetylglucosaminyltransferase (keratan sulfate I biosynthesis, precursor 27), EC 2.4.1.-
   keratan sulfate I biosynthesis, precursor 27 + UDP-N-acetylglucosamine => H+ + keratan sulfate I biosynthesis, precursor 28 + UDP  (Golgi apparatus)
   Genes: B3GNT7 or B3GNT2 or B4GAT1 or B3GNT4 or B3GNT8 or B3GNT3

29. carbohydrate sulfotransferase (keratan sulfate I biosynthesis, precursor 28), EC 2.8.2.-
   keratan sulfate I biosynthesis, precursor 28 + PAPS => H+ + keratan sulfate I biosynthesis, precursor 29 + PAP  (Golgi apparatus)
   Genes: CHST4 or CHST2 or CHST6

30. beta-1,4-galactosyltransferase (keratan sulfate I biosynthesis, precursor 29), EC 2.4.1.-
   keratan sulfate I biosynthesis, precursor 29 + UDP-galactose => H+ + keratan sulfate I biosynthesis, precursor 30 + UDP  (Golgi apparatus)
   Genes: B4GALT1 or B4GALT2 or B4GALT5 or B4GALT3

31. UDP-GlcNAc:betaGal beta-1,3-N-acetylglucosaminyltransferase (keratan sulfate I biosynthesis, precursor 30), EC 2.4.1.-
   keratan sulfate I biosynthesis, precursor 30 + UDP-N-acetylglucosamine => H+ + keratan sulfate I biosynthesis, precursor 31 + UDP  (Golgi apparatus)
   Genes: B3GNT7 or B3GNT2 or B4GAT1 or B3GNT4 or B3GNT8 or B3GNT3

32. carbohydrate sulfotransferase (keratan sulfate I biosynthesis, precursor 31), EC 2.8.2.-
   keratan sulfate I biosynthesis, precursor 31 + PAPS => H+ + keratan sulfate I biosynthesis, precursor 32 + PAP  (Golgi apparatus)
   Genes: CHST4 or CHST2 or CHST6

33. beta-1,4-galactosyltransferase (keratan sulfate I biosynthesis, precursor 32), EC 2.4.1.-
   keratan sulfate I biosynthesis, precursor 32 + UDP-galactose => H+ + keratan sulfate I biosynthesis, precursor 33 + UDP  (Golgi apparatus)
   Genes: B4GALT1 or B4GALT2 or B4GALT5 or B4GALT3

34. UDP-GlcNAc:betaGal beta-1,3-N-acetylglucosaminyltransferase (keratan sulfate I biosynthesis, precursor 33), EC 2.4.1.-
   keratan sulfate I biosynthesis, precursor 33 + UDP-N-acetylglucosamine => H+ + keratan sulfate I biosynthesis, precursor 34 + UDP  (Golgi apparatus)
   Genes: B3GNT7 or B3GNT2 or B4GAT1 or B3GNT4 or B3GNT8 or B3GNT3

35. carbohydrate sulfotransferase (keratan sulfate I biosynthesis, precursor 34), EC 2.8.2.-
   keratan sulfate I biosynthesis, precursor 34 + PAPS => H+ + keratan sulfate I biosynthesis, precursor 35 + PAP  (Golgi apparatus)
   Genes: CHST4 or CHST2 or CHST6

36. beta-1,4-galactosyltransferase (keratan sulfate I biosynthesis, precursor 35), EC 2.4.1.-
   keratan sulfate I biosynthesis, precursor 35 + UDP-galactose => H+ + keratan sulfate I biosynthesis, precursor 36 + UDP  (Golgi apparatus)
   Genes: B4GALT1 or B4GALT2 or B4GALT5 or B4GALT3

37. chondroitin 6-sulfotransferase (keratan sulfate I biosynthesis, precursor 36), EC 2.8.2.17, 2.8.2.21
   keratan sulfate I biosynthesis, precursor 36 + PAPS => H+ + keratan sulfate I + PAP  (Golgi apparatus)
   Genes: CHST3 or CHST7 or CHST1

38. beta-galactoside alpha-2,3-sialyltransferase (core 2), EC 2.4.3.4
   CMP-N-acetylneuraminate + core 2 => CMP + H+ + keratan sulfate II biosynthesis, precursor 1  (Golgi apparatus)
   Genes: ST3GAL1 or ST3GAL4 or ST3GAL2

39. beta-1,4-galactosyltransferase (keratan sulfate II biosynthesis, precursor 1), EC 2.4.1.-
   keratan sulfate II biosynthesis, precursor 1 + UDP-galactose => H+ + keratan sulfate II biosynthesis, precursor 2 + UDP  (Golgi apparatus)
   Genes: B4GALT1 or B4GALT2 or B4GALT5 or B4GALT3

40. UDP-GlcNAc:betaGal beta-1,3-N-acetylglucosaminyltransferase (keratan sulfate II biosynthesis, precursor 2), EC 2.4.1.-
   keratan sulfate II biosynthesis, precursor 2 + UDP-N-acetylglucosamine => H+ + keratan sulfate II biosynthesis, precursor 3 + UDP  (Golgi apparatus)
   Genes: B3GNT7 or B3GNT2 or B4GAT1 or B3GNT4 or B3GNT8 or B3GNT3

41. beta-1,4-galactosyltransferase (keratan sulfate II biosynthesis, precursor 3), EC 2.4.1.-
   keratan sulfate II biosynthesis, precursor 3 + UDP-galactose => H+ + keratan sulfate II biosynthesis, precursor 4 + UDP  (Golgi apparatus)
   Genes: B4GALT1 or B4GALT2 or B4GALT5 or B4GALT3

42. UDP-GlcNAc:betaGal beta-1,3-N-acetylglucosaminyltransferase (keratan sulfate II biosynthesis, precursor 4), EC 2.4.1.-
   keratan sulfate II biosynthesis, precursor 4 + UDP-N-acetylglucosamine => H+ + keratan sulfate II biosynthesis, precursor 5 + UDP  (Golgi apparatus)
   Genes: B3GNT7 or B3GNT2 or B4GAT1 or B3GNT4 or B3GNT8 or B3GNT3

43. carbohydrate sulfotransferase (keratan sulfate II biosynthesis, precursor 5), EC 2.8.2.-
   keratan sulfate II biosynthesis, precursor 5 + PAPS => H+ + keratan sulfate II biosynthesis, precursor 6 + PAP  (Golgi apparatus)
   Genes: CHST4 or CHST2 or CHST6

44. beta-1,4-galactosyltransferase (keratan sulfate II biosynthesis, precursor 6), EC 2.4.1.-
   keratan sulfate II biosynthesis, precursor 6 + UDP-galactose => H+ + keratan sulfate II biosynthesis, precursor 7 + UDP  (Golgi apparatus)
   Genes: B4GALT1 or B4GALT2 or B4GALT5 or B4GALT3

45. UDP-GlcNAc:betaGal beta-1,3-N-acetylglucosaminyltransferase (keratan sulfate II biosynthesis, precursor 7), EC 2.4.1.-
   keratan sulfate II biosynthesis, precursor 7 + UDP-N-acetylglucosamine => H+ + keratan sulfate II biosynthesis, precursor 8 + UDP  (Golgi apparatus)
   Genes: B3GNT7 or B3GNT2 or B4GAT1 or B3GNT4 or B3GNT8 or B3GNT3

46. carbohydrate sulfotransferase (keratan sulfate II biosynthesis, precursor 8), EC 2.8.2.-
   keratan sulfate II biosynthesis, precursor 8 + PAPS => H+ + keratan sulfate II biosynthesis, precursor 9 + PAP  (Golgi apparatus)
   Genes: CHST5 or CHST4 or CHST2 or CHST6

47. beta-1,4-galactosyltransferase (keratan sulfate II biosynthesis, precursor 9), EC 2.4.1.-
   keratan sulfate II biosynthesis, precursor 9 + UDP-galactose => H+ + keratan sulfate II biosynthesis, precursor 10 + UDP  (Golgi apparatus)
   Genes: B4GALT1 or B4GALT2 or B4GALT5 or B4GALT3

48. chondroitin 6-sulfotransferase (keratan sulfate II biosynthesis, precursor 10), EC 2.8.2.17, 2.8.2.21
   keratan sulfate II biosynthesis, precursor 10 + PAPS => H+ + keratan sulfate II (core 2-linked) + PAP  (Golgi apparatus)
   Genes: CHST3 or CHST7 or CHST1

49. beta-1,4-galactosyltransferase (core 4), EC 2.4.1.-
   core 4 + 2 UDP-galactose => 2 H+ + keratan sulfate II (core 4-linked), biosynthesis, precursor 1 + 2 UDP  (Golgi apparatus)
   Genes: B4GALT1 or B4GALT2 or B4GALT5 or B4GALT3

50. beta-galactoside alpha-2,3-sialyltransferase (keratan sulfate II (core 4-linked), biosynthesis, precursor 1), EC 2.4.3.4
   CMP-N-acetylneuraminate + keratan sulfate II (core 4-linked), biosynthesis, precursor 1 => CMP + H+ + keratan sulfate II (core 4-linked), biosynthesis, precursor 2  (Golgi apparatus)
   Genes: ST3GAL1 or ST3GAL4 or ST3GAL2

51. UDP-GlcNAc:betaGal beta-1,3-N-acetylglucosaminyltransferase (keratan sulfate II (core 4-linked), biosynthesis, precursor 2), EC 2.4.1.-
   keratan sulfate II (core 4-linked), biosynthesis, precursor 2 + UDP-N-acetylglucosamine => H+ + keratan sulfate II (core 4-linked), biosynthesis, precursor 3 + UDP  (Golgi apparatus)
   Genes: B3GNT7 or B3GNT2 or B4GAT1 or B3GNT4 or B3GNT8 or B3GNT3

52. beta-1,4-galactosyltransferase (keratan sulfate II (core 4-linked), biosynthesis, precursor 3), EC 2.4.1.-
   keratan sulfate II (core 4-linked), biosynthesis, precursor 3 + UDP-galactose => H+ + keratan sulfate II (core 4-linked), biosynthesis, precursor 4 + UDP  (Golgi apparatus)
   Genes: B4GALT1 or B4GALT2 or B4GALT5 or B4GALT3

53. UDP-GlcNAc:betaGal beta-1,3-N-acetylglucosaminyltransferase (keratan sulfate II (core 4-linked), biosynthesis, precursor 4), EC 2.4.1.-
   keratan sulfate II (core 4-linked), biosynthesis, precursor 4 + UDP-N-acetylglucosamine => H+ + keratan sulfate II (core 4-linked), biosynthesis, precursor 5 + UDP  (Golgi apparatus)
   Genes: B3GNT7 or B3GNT2 or B4GAT1 or B3GNT4 or B3GNT8 or B3GNT3

54. carbohydrate sulfotransferase (keratan sulfate II (core 4-linked), biosynthesis, precursor 5), EC 2.8.2.-
   keratan sulfate II (core 4-linked), biosynthesis, precursor 5 + PAPS => H+ + keratan sulfate II (core 4-linked), biosynthesis, precursor 6 + PAP  (Golgi apparatus)
   Genes: CHST4 or CHST2 or CHST6

55. beta-1,4-galactosyltransferase (keratan sulfate II (core 4-linked), biosynthesis, precursor 6), EC 2.4.1.-
   keratan sulfate II (core 4-linked), biosynthesis, precursor 6 + UDP-galactose => H+ + keratan sulfate II (core 4-linked), biosynthesis, precursor 7 + UDP  (Golgi apparatus)
   Genes: B4GALT1 or B4GALT2 or B4GALT5 or B4GALT3

56. UDP-GlcNAc:betaGal beta-1,3-N-acetylglucosaminyltransferase (keratan sulfate II (core 4-linked), biosynthesis, precursor 7), EC 2.4.1.-
   keratan sulfate II (core 4-linked), biosynthesis, precursor 7 + UDP-N-acetylglucosamine => H+ + keratan sulfate II (core 4-linked), biosynthesis, precursor 8 + UDP  (Golgi apparatus)
   Genes: B3GNT7 or B3GNT2 or B4GAT1 or B3GNT4 or B3GNT8 or B3GNT3

57. carbohydrate sulfotransferase (keratan sulfate II (core 4-linked), biosynthesis, precursor 8), EC 2.8.2.-
   keratan sulfate II (core 4-linked), biosynthesis, precursor 8 + PAPS => H+ + keratan sulfate II (core 4-linked), biosynthesis, precursor 9 + PAP  (Golgi apparatus)
   Genes: CHST4 or CHST2 or CHST6

58. beta-1,4-galactosyltransferase (keratan sulfate II (core 4-linked), biosynthesis, precursor 9), EC 2.4.1.-
   keratan sulfate II (core 4-linked), biosynthesis, precursor 9 + UDP-galactose => H+ + keratan sulfate II (core 4-linked), biosynthesis, precursor 10 + UDP  (Golgi apparatus)
   Genes: B4GALT1 or B4GALT2 or B4GALT5 or B4GALT3

59. carbohydrate sulfotransferase (keratan sulfate II (core 4-linked), biosynthesis, precursor 10), EC 2.8.2.17, 2.8.2.21
   keratan sulfate II (core 4-linked), biosynthesis, precursor 10 + PAPS => H+ + keratan sulfate II (core 4-linked) + PAP  (Golgi apparatus)
   Genes: CHST3 or CHST7 or CHST1

Genes: ST3GAL4, ST3GAL3, B3GNT7, B3GNT2, B4GAT1, B3GNT4, B3GNT8, B3GNT3, B4GALT1, B4GALT2, B4GALT5, B4GALT3, CHST4, CHST2, CHST6, CHST3, CHST7, CHST1, ST3GAL1, ST3GAL2, CHST5